Organism: Chlamydia abortus (strain DSM 27085 / S26/3) (Chlamydophila abortus)

Sub-pathway: glycine from L-serine
Step 1 of 1: Serine hydroxymethyltransferase, gene glyA (CAB220), UniProt Q5L6P4, EC 2.1.2.1
  (6R)-5,10-methylene-5,6,7,8-tetrahydrofolate + glycine + H2O = (6S)-5,6,7,8-tetrahydrofolate + L-serine [RHEA:15481]
  Cofactors: pyridoxal 5'-phosphate
  Location: Cytoplasm
  Evidence for the pathway: by sequence model

Pathway: glycine biosynthesis (amino-acid biosynthesis) in Chlamydia abortus (strain DSM 27085 / S26/3) (Chlamydophila abortus).
